Neuroendocrine factors regulate retinoic acid receptors in normal and hypoplastic lung development
Neuroendocrine factors regulate retinoic acid receptors in normal and hypoplastic lung development. Patrícia Pereira-Terra, et al. J Physiol. 2015 Aug 1;593(Pt 15):3301-3311. PMC4553054, F8

Schematic representation of the putative link between neuroendocrine cells and the retinoic acid signalling pathwayIn the upper panel, on the left side of the scheme we have represented the normal fetal lung expressing neuroendocrine products: bombesin (Bomb) and ghrelin (Grl) as well as retinoic acid receptors (RAR). On the right side of the scheme we have represented the CDH fetal lungs, which express increased (↑) levels of neuroendocrine products (Bomb and Grl) as well as RAR. On the bottom panel, we represent the RAR explants expression after modulation (agonists and antagonists) of neuroendocrine products. Focusing on isoform α, in control explants, RAR(α) expression is significantly increased (↑) and decreased (↓) with addition of agonists (full arrows, Bomb and Grl) and antagonists (dashed arrows, Bomb Ant and Grl Ant) of neuroendocrine products, respectively. Regarding CDH explants, addition of neuroendocrine products does not induce and additionally increment RAR(α) expression when compared with untreated CDH explants (=), but addition of neuroendocrine antagonists (Bomb Ant and Grl Ant) induces a significant decrease (↓) of RAR(α) expression. As a result of these findings, we propose a mechanism of interaction between bombesin and ghrelin with the retinoic acid signalling pathway through the modulation of RAR expression that seems to be working in the hypoplastic lungs.

Candidate Homo sapiens genes, from OCR of the figure and alias matching: WWC2, NR3C1, RARA, RARB, RARG
